conserved hypothetical protein (PA3201); also called yciB

Organism: Pseudomonas aeruginosa PAO1
Location: Cytoplasmic Membrane

Gene Ontology:
Component: integral component of membrane